N-hydroxy-3-(4-(((2-(2-(1-hydroxy-1-methylethyl)-1H-indol-3-yl)ethyl)isopropylamino)methyl)phenyl)acrylamide
Homo sapiens, Comparative Toxicogenomics Database, MeSH C561235

Effects on cell and tissue processes:
- N-hydroxy-3-(4-(((2-(2-(1-hydroxy-1-methylethyl)-1H-indol-3-yl)ethyl)isopropylamino)methyl)phenyl)acrylamide results in decreased cell population proliferation, in HCT116 Cells (PMID 21650221)
- N-hydroxy-3-(4-(((2-(2-(1-hydroxy-1-methylethyl)-1H-indol-3-yl)ethyl)isopropylamino)methyl)phenyl)acrylamide results in decreased cell population proliferation, in T-Lymphocytes, Cell Line, Tumor (PMID 21650221)
